Pathway figure: Metabolic pathway of compound 2 (each identified and characterized metabolite is boxed)
Paper: A Potent Gelatinase Inhibitor with Anti-Tumor-Invasive Activity and its Metabolic Disposition. Mijoon Lee, et al. Chem Biol Drug Des. ;73(2):189-202. PMC2747590, F9
